Organism: Bos taurus
Type: enzyme
General function: Involved in nucleic acid binding

Associated metabolites:
trans-Aconitic acid; Zinc

Protein: LOC100125413 protein (gene LOC100125413, UniProt A6QQI0, BMDBP01736)